Target: SLC24A2
Organism: Homo sapiens
Identifier: Q9UI40
Protein name: Sodium/potassium/calcium exchanger 2

Regulation collected from pathway and interaction resources:
- AP2M1 (AP-2 complex subunit mu) inhibits SLC24A2 [SIGNOR; PMID 23431067]
- FOXP3 (Forkhead box protein P3) regulates transcription of SLC24A2 [HTRIdb; PMID 20554955]
- hsa-miR-223-5p targets the mRNA of SLC24A2 [miRTarBase; PMID 31791013]

Intercellular roles and location: cell surface, plasma membrane, receptor, transmembrane, transporter